UDP-3-O--3-hydroxypalmetoyl-N-acetylglucosamine (cpd16103) in ModelSEED biochemistry

Formed in:
- UDP-N-acetylglucosamine + R-3-hydroxypalmitoyl-acyl-carrierprotein- <=> ACP + UDP-3-O--3-hydroxypalmetoyl-N-acetylglucosamine (rxn10988)
Consumed in:
- H2O + UDP-3-O--3-hydroxypalmetoyl-N-acetylglucosamine <=> Acetate + UDP-3-O-3-hydroxypalmetoyl-D-glucosamine (rxn11020)